Plch2, phospholipase C, eta 2 (Mus musculus)

Lipid-related gene in the LIPID MAPS Proteome Database (LMP006600). Gene ID 269615. UniProt Q6PAS6, A2AP18.

Synonyms: A930027K05Rik; PLCeta2; Plc-eta2; Plcl4
Map Location: 4 E2 4
EC Number: 3.1.4.11
Catalytic Activity: 1-phosphatidyl-1D-myo-inositol 4,5- bisphosphate + H(2)O = 1D-myo-inositol 1,4,5-trisphosphate + diacylglycerol.
Cofactor: Name=Ca(2+); Xref=ChEBI:CHEBI:29108;
Function: The production of the second messenger molecules diacylglycerol (DAG) and inositol 1,4,5-trisphosphate (IP3) is mediated by activated phosphatidylinositol-specific phospholipase C enzymes. This phospholipase activity is very sensitive to calcium. May be important for formation and maintenance of the neuronal network in the postnatal brain. {ECO:0000269 PubMed:15899900, ECO:0000269 PubMed:16107206}.
Similarity: Contains 1 C2 domain. {ECO:0000255 PROSITE- ProRule:PRU00041}.
Similarity: Contains 1 PH domain. {ECO:0000255 PROSITE- ProRule:PRU00145}.
Similarity: Contains 1 PI-PLC X-box domain. {ECO:0000255 PROSITE- ProRule:PRU00270}.
Similarity: Contains 1 PI-PLC Y-box domain. {ECO:0000255 PROSITE- ProRule:PRU00271}.
Similarity: Contains 2 EF-hand domains. {ECO:0000255 PROSITE- ProRule:PRU00448}.
Subcellular Location: Cytoplasm {ECO:0000269 PubMed:15899900}. Cell membrane {ECO:0000269 PubMed:15899900}. Note=Localized predominantly at the plasma membrane.
Tissue Specificity: Specifically detected in the brain, with higher level in cerebral cortex, olfactory bulb and hippocampus (at protein level). Expressed in the pyramidal cells of the hippocampus, but also in eye and lung. {ECO:0000269 PubMed:15899900, ECO:0000269 PubMed:16107206}.
BioCyc pathways: D-myo-inositol (1,4,5)-trisphosphate biosynthesis; metabolism
Reactome pathways: Inositol phosphate metabolism; Synthesis of IP3 and IP4 in the cytosol
GO function: calcium ion binding (IEA); phosphatidylinositol phospholipase C activity (IEA); phospholipase C activity (IDA); signal transducer activity (IEA)
GO process: intracellular signal transduction (IEA); lipid catabolic process (IEA); phosphatidylinositol metabolic process (IDA)
GO component: cytoplasm (IEA); plasma membrane (IDA)
Domains: 1-phosphatidylinositol 4,5-bisphosphate phosphodiesterase eta-2; C2 domain; EF-Hand 1, calcium-binding site; EF-hand domain; EF-hand domain pair; PLC-like phosphodiesterase, TIM beta/alpha-barrel domain; Phosphoinositide phospholipase C family; Phospholipase C, phosphatidylinositol-specific , X domain; Phospholipase C, phosphatidylinositol-specific, Y domain; Phospholipase C, phosphoinositol-specific, EF-hand-like; Pleckstrin homology domain; Pleckstrin homology-like domain